Complex: APC-AXIN1-CTNNB1 complex
Species: Homo sapiens
Database: CORUM
Synonyms: APC-Axin-1-beta-catenin complex, 23S APC-containing complex
Functions: Wnt signaling pathway
Cell line: HeLa, HCT 116, SW480, DLD-1 and HT-29 cells
Purification: cosedimentation through density gradient
Reference: PMID 16188939

Subunits (3):
- APC (APC regulator of Wnt signaling pathway): Adenomatous polyposis coli protein
- AXIN1 (axin 1): Axin-1
- CTNNB1 (catenin beta 1): Catenin beta-1
